A compound

## Properties
Formula: C24H40O5
Exact mass: 408.2876
Mol weight: 408.57

## Pathways
Secondary bile acid biosynthesis (map00121)

## Classification
Lipids > ST  Sterol lipids > ST04 Bile acids and derivatives > ST0401 C24 bile acids, alcohols, and derivatives

This compound is Cygnocholate.
KEGG compound C20868
Also called: Cygnocholic acid; 3alpha,7alpha,15alpha-Trihydroxy-5beta-cholan-24-oic acid

## Cross-references
PubChem: 254741334
LIPIDMAPS: LMST04010411
